References for The Tetraspanin (Tetraspanin) Family (TC 8.A.40)
============================================================

Becirovic E., Nguyen ON., Paparizos C., Butz ES., Stern-Schneider G., Wolfrum U., Hauck SM., Ueffing M., Wahl-Schott C., Michalakis S. and Biel M. (2014). Peripherin-2 couples rhodopsin to the CNG channel in outer segments of rod photoreceptors. Hum Mol Genet. 23(22):5989-97.
Bjorkholm P., Ernst AM., Hacke M., Wieland F., Brugger B. and von Heijne G. (2014). Identification of novel sphingolipid-binding motifs in mammalian membrane proteins. Biochim Biophys Acta. 1838(8):2066-70.
Boavida, L.C., P. Qin, M. Broz, J.D. Becker, and S. McCormick. (2013). Arabidopsis tetraspanins are confined to discrete expression domains and cell types in reproductive tissues and form homo- and heterodimers when expressed in yeast. Plant Physiol. 163: 696-712.
Bui, S., J. Dancourt, and G. Lavieu. (2023). Virus-Free Method to Control and Enhance Extracellular Vesicle Cargo Loading and Delivery. ACS Appl Bio Mater 6: 1081-1091.
Charrin, S., S. Jouannet, C. Boucheix, and E. Rubinstein. (2014). Tetraspanins at a glance. J Cell Sci 127: 3641-3648.
Chicote, J.U., R. DeSalle, J. Segarra, T.T. Sun, and A. García-España. (2017). The Tetraspanin-Associated Uroplakins Family (UPK2/3) Is Evolutionarily Related to PTPRQ, a Phosphotyrosine Phosphatase Receptor. PLoS One 12: e0170196.
Cocquerel, L., C.C. Kuo, J. Dubuisson, and S. Levy. (2003). CD81-dependent binding of hepatitis C virus E1E2 heterodimers. J. Virol. 77: 10677-10683.
Curley, N., D. Levy, M.A. Do, A. Brown, Z. Stickney, G. Marriott, and B. Lu. (2020). Sequential deletion of CD63 identifies topologically distinct scaffolds for surface engineering of exosomes in living human cells. Nanoscale 12: 12014-12026.
Dickerson, M.T., P.K. Dadi, R.B. Butterworth, A.Y. Nakhe, S.M. Graff, K.E. Zaborska, C.M. Schaub, and D.A. Jacobson. (2020). Tetraspanin-7 regulation of L-type voltage-dependent calcium channels controls pancreatic β-cell insulin secretion. J. Physiol. [Epub: Ahead of Print]
Farquhar, M.J., H.J. Harris, and J.A. McKeating. (2011). Hepatitis C virus entry and the tetraspanin CD81. Biochem Soc Trans 39: 532-536.
Goetzl, E.J., V.H. Srihari, M. Mustapic, D. Kapogiannis, and G.R. Heninger. (2022). Abnormal levels of mitochondrial Ca channel proteins in plasma neuron-derived extracellular vesicles of early schizophrenia. FASEB J. 36: e22466.
Haining, E.J., A.L. Matthews, P.J. Noy, H.M. Romanska, H.J. Harris, J. Pike, M. Morowski, R.L. Gavin, J. Yang, P.E. Milhiet, F. Berditchevski, B. Nieswandt, N.S. Poulter, S.P. Watson, and M.G. Tomlinson. (2017). Tetraspanin Tspan9 regulates platelet collagen receptor GPVI lateral diffusion and activation. Platelets 28: 629-642.
Haining, E.J., J. Yang, R.L. Bailey, K. Khan, R. Collier, S. Tsai, S.P. Watson, J. Frampton, P. Garcia, and M.G. Tomlinson. (2012). The TspanC8 subgroup of tetraspanins interacts with A disintegrin and metalloprotease 10 (ADAM10) and regulates its maturation and cell surface expression. J. Biol. Chem. 287: 39753-39765.
Halova, I. and P. Draber. (2016). Tetraspanins and Transmembrane Adaptor Proteins As Plasma Membrane Organizers-Mast Cell Case. Front Cell Dev Biol 4: 43.
Hálová, I., L. Dráberová, M. Bambousková, M. Machyna, L. Stegurová, D. Smrz, and P. Dráber. (2013). Cross-talk between tetraspanin CD9 and transmembrane adaptor protein non-T cell activation linker (NTAL) in mast cell activation and chemotaxis. J. Biol. Chem. 288: 9801-9814.
Hemler, M.E. (2005). Tetraspanin functions and associated microdomains. Nat Rev Mol. Cell Biol. 6: 801-811.
Higginbottom, A., Y. Takahashi, L. Bolling, S.A. Coonrod, J.M. White, L.J. Partridge, and P.N. Monk. (2003). Structural requirements for the inhibitory action of the CD9 large extracellular domain in sperm/oocyte binding and fusion. Biochem. Biophys. Res. Commun. 311: 208-214.
Higgins, C.B., J.A. Adams, M.H. Ward, Z.J. Greenberg, M. Milewska, J. Sun, Y. Zhang, L. Chiquetto Paracatu, Q. Dong, S. Ballentine, W. Li, I. Wandzik, L.G. Schuettpelz, and B.J. DeBosch. (2022). The tetraspanin transmembrane protein CD53 mediates dyslipidemia and integrates inflammatory and metabolic signaling in hepatocytes. J. Biol. Chem. 299: 102835. [Epub: Ahead of Print]
Ikeyama, S., M. Koyama, M. Yamaoko, R. Sasada, and M. Miyake. (1993). Suppression of cell motility and metastasis by transfection with human motility-related protein (MRP-1/CD9) DNA. J Exp Med 177: 1231-1237.
Ipinmoroti, A.O., R. Pandit, B.J. Crenshaw, B. Sims, and Q.L. Matthews. (2023). Selective pharmacological inhibition alters human carcinoma lung cell-derived extracellular vesicle formation. Heliyon 9: e16655.
Jankovicova, J., M. Frolikova, N. Sebkova, M. Simon, P. Cupperova, D. Lipcseyova, K. Michalkova, L. Horovska, R. Sedlacek, P. Stopka, J. Antalikova, and K. Dvorakova-Hortova. (2016). Characterization of tetraspanin protein CD81 in mouse spermatozoa and bovine gametes. Reproduction. [Epub: Ahead of Print]
Jouannet, S., J. Saint-Pol, L. Fernandez, V. Nguyen, S. Charrin, C. Boucheix, C. Brou, P.E. Milhiet, and E. Rubinstein. (2016). TspanC8 tetraspanins differentially regulate the cleavage of ADAM10 substrates, Notch activation and ADAM10 membrane compartmentalization. Cell Mol Life Sci 73: 1895-1915.
Lacinova, L., R.T. Mallmann, B. Jurkovičová-Tarabová, and N. Klugbauer. (2020). Modulation of voltage-gated Ca2.2 Ca channels by newly identified interaction partners. Channels (Austin). [Epub: Ahead of Print]
Lafleur, M.A., D. Xu, and M.E. Hemler. (2009). Tetraspanin proteins regulate membrane type-1 matrix metalloproteinase-dependent pericellular proteolysis. Mol. Biol. Cell 20: 2030-2040.
Lee, S.Y., J.M. Kim, S.Y. Cho, H.S. Kim, H.S. Shin, J.Y. Jeon, R. Kausar, S.Y. Jeong, Y.S. Lee, and M.A. Lee. (2014). TIMP-1 modulates chemotaxis of human neural stem cells through CD63 and integrin signalling. Biochem. J. 459: 565-576.
Li, J., L. Lv, Y. Gao, Y. Sun, J. Bai, X. Wang, H. Sun, and P. Jiang. (2025). Tetraspanin CD81 serves as a functional entry factor for porcine circovirus type 2 infection. J. Virol. 99: e0140824.
Mallmann, R.T., T. Wilmes, L. Lichvarova, A. Bührer, B. Lohmüller, J. Castonguay, L. Lacinova, and N. Klugbauer. (2013). Tetraspanin-13 modulates voltage-gated CaV2.2 Ca2+ channels. Sci Rep 3: 1777.
Matthews, A.L., J. Szyroka, R. Collier, P.J. Noy, and M.G. Tomlinson. (2017). Scissor sisters: regulation of ADAM10 by the TspanC8 tetraspanins. Biochem Soc Trans 45: 719-730.
Matthews, A.L., P.J. Noy, J.S. Reyat, and M.G. Tomlinson. (2016). Regulation of A disintegrin and metalloproteinase (ADAM) family sheddases ADAM10 and ADAM17: The emerging role of tetraspanins and rhomboids. Platelets 1-9. [Epub: Ahead of Print]
McLaughlin, K., S. Acreman, S. Nawaz, J. Cutteridge, A. Clark, J.G. Knudsen, G. Denwood, A.F. Spigelman, J.E. Manning Fox, S.P. Singh, P.E. MacDonald, B. Hastoy, and Q. Zhang. (2022). Loss of tetraspanin-7 expression reduces pancreatic β-cell exocytosis Ca sensitivity but has limited effect on systemic metabolism. Diabet Med 39: e14984.
McLaughlin, K.A., C.C. Richardson, A. Ravishankar, C. Brigatti, D. Liberati, V. Lampasona, L. Piemonti, D. Morgan, R.G. Feltbower, and M.R. Christie. (2016). Identification of Tetraspanin-7 as a Target of Autoantibodies in Type 1 Diabetes. Diabetes. [Epub: Ahead of Print]
Nakazawa, Y., S. Sato, M. Naito, Y. Kato, K. Mishima, H. Arai, T. Tsuruo, and N. Fujita. (2008). Tetraspanin family member CD9 inhibits Aggrus/podoplanin-induced platelet aggregation and suppresses pulmonary metastasis. Blood 112: 1730-1739.
Noy, P.J., J. Yang, J.S. Reyat, A.L. Matthews, A.E. Charlton, J. Furmston, D.A. Rogers, G.E. Rainger, and M.G. Tomlinson. (2016). TspanC8 Tetraspanins and A Disintegrin and Metalloprotease 10 (ADAM10) Interact via Their Extracellular Regions: EVIDENCE FOR DISTINCT BINDING MECHANISMS FOR DIFFERENT TspanC8 PROTEINS. J. Biol. Chem. 291: 3145-3157.
Noy, P.J., R.L. Gavin, D. Colombo, E.J. Haining, J.S. Reyat, H. Payne, I. Thielmann, A.B. Lokman, G. Neag, J. Yang, T. Lloyd, N. Harrison, V.L. Heath, C. Gardiner, K.M. Whitworth, J. Robinson, C.Z. Koo, A. Di Maio, P. Harrison, S.P. Lee, F. Michelangeli, N. Kalia, G.E. Rainger, B. Nieswandt, A. Brill, S.P. Watson, and M.G. Tomlinson. (2018). Tspan18 is a novel regulator of the Ca2+ channel Orai1 and von Willebrand factor release in endothelial cells. Haematologica. [Epub: Ahead of Print]
Parra-Aguilar, T.J., L.G. Sarmiento-López, O. Santana, J.E. Olivares, E. Pascual-Morales, S. Jiménez-Jiménez, A. Quero-Hostos, J. Palacios-Martínez, A.I. Chávez-Martínez, and L. Cárdenas. (2023). TETRASPANIN 8-1 from plays a key role during mutualistic interactions. Front Plant Sci 14: 1152493.
Pols, M.S. and J. Klumperman. (2009). Trafficking and function of the tetraspanin CD63. Exp Cell Res 315: 1584-1592.
Rawat, U.B. and M.B. Rao. (1996). Purification, kinetic characterization and involvement of tryptophan residue at the NADPH binding site of xylose reductase from Neurospora crassa. Biochim. Biophys. Acta. 1293: 222-230.
Sabetian, S., M.S. Shamsir, and M. Abu Naser. (2014). Functional features and protein network of human sperm-egg interaction. Syst Biol Reprod Med 60: 329-337.
Seipold, L. and P. Saftig. (2016). The Emerging Role of Tetraspanins in the Proteolytic Processing of the Amyloid Precursor Protein. Front Mol Neurosci 9: 149.
Susa, K.J., A.C. Kruse, and S.C. Blacklow. (2023). Tetraspanins: structure, dynamics, and principles of partner-protein recognition. Trends Cell Biol. [Epub: Ahead of Print]
Takeda, Y., I. Tachibana, K. Miyado, M. Kobayashi, T. Miyazaki, T. Funakoshi, H. Kimura, H. Yamane, Y. Saito, H. Goto, T. Yoneda, M. Yoshida, T. Kumagai, T. Osaki, S. Hayashi, I. Kawase, and E. Mekada. (2003). Tetraspanins CD9 and CD81 function to prevent the fusion of mononuclear phagocytes. J. Cell Biol. 161: 945-956.
Tu, L., X.P. Kong, T.T. Sun, and G. Kreibich. (2006). Integrity of all four transmembrane domains of the tetraspanin uroplakin Ib is required for its exit from the ER. J Cell Sci 119: 5077-5086.
van Niel, G., S. Charrin, S. Simoes, M. Romao, L. Rochin, P. Saftig, M.S. Marks, E. Rubinstein, and G. Raposo. (2011). The tetraspanin CD63 regulates ESCRT-independent and -dependent endosomal sorting during melanogenesis. Dev Cell 21: 708-721.
van Zelm, M.C., J. Smet, B. Adams, F. Mascart, L. Schandené, F. Janssen, A. Ferster, C.C. Kuo, S. Levy, J.J. van Dongen, and M. van der Burg. (2010). CD81 gene defect in humans disrupts CD19 complex formation and leads to antibody deficiency. J Clin Invest 120: 1265-1274.
Xu, D., C. Sharma, and M.E. Hemler. (2009). Tetraspanin12 regulates ADAM10-dependent cleavage of amyloid precursor protein. FASEB J. 23: 3674-3681.
Yang, Y.G., I.N. Sari, M.F. Zia, S.R. Lee, S.J. Song, and H.Y. Kwon. (2016). Tetraspanins: Spanning from Solid Tumors to Hematologic Malignancies. Exp Hematol. [Epub: Ahead of Print]
Yeh, H.Y. and P.H. Klesius. (2009). Channel catfish, Ictalurus punctatus Rafinesque 1818, tetraspanin membrane protein family: characterization and expression analysis of CD81 cDNA. Vet Immunol Immunopathol 128: 431-436.
Yeh, H.Y. and P.H. Klesius. (2010). Channel catfish (Ictalurus punctatus Rafinesque, 1818) tetraspanin membrane protein family: identification, characterization and expression analysis of CD63 cDNA. Vet Immunol Immunopathol 133: 302-308.
Yeh, H.Y. and P.H. Klesius. (2012). Channel catfish, Ictalurus punctatus (Rafinesque), tetraspanin membrane protein family: identification, characterization and phylogenetic analysis of tetraspanin 3 and tetraspanin 7 (CD231) transcripts. Fish Physiol Biochem 38: 1553-1563.